Ortholog: endo-alpha-sialidase
KEGG ortholog K28677
EC: 3.2.1.129
